Pathway: dTTP biosynthesis
Organism: Pseudomonas paraeruginosa (strain DSM 24068 / PA7) (Pseudomonas aeruginosa (strain PA7))

Class: Pyrimidine metabolism

Member: Thymidylate synthase, gene thyA (PSPA7_0436), UniProt A6UYE6, EC 2.1.1.45
  dUMP + (6R)-5,10-methylene-5,6,7,8-tetrahydrofolate = 7,8-dihydrofolate + dTMP [RHEA:12104]
  Location: Cytoplasm
  Evidence for the pathway: by sequence model
